Pathway figure: FABP4 and the nuclear receptor PPARG engage in a bidirectional feedback loop within the nucleus: FABP4 transports fatty acids to the nucleus to activate PPARG, which in turn transcriptionally upregulates FABP4 expression
Paper: FABP4 in lipid metabolism and the tumor microenvironment: mechanisms and therapeutic potential. Mengyun Wang, et al. Lipids Health Dis. 2026;25(NA). PMC12860051, F3
Automatic matches of the figure's words to Homo sapiens gene names (unchecked): FABP4, CD36, FAS, RHOA, SMAD4, SMAD2, SMAD3, CDH1, CDH2

Caption: FABP4 and the nuclear receptor PPARγ engage in a bidirectional feedback loop within the nucleus: FABP4 transports fatty acids to the nucleus to activate PPARγ, which in turn transcriptionally upregulates FABP4 expression. FABP4 cooperatively promotes the expression of itself and other fatty acid transporters (e.g., CD36, FATP), enhancing cellular fatty acid uptake. It also directs fatty acids to specific organelles: to mitochondria for β-oxidation and energy production, to the endoplasmic reticulum for lipid synthesis, or back to the nucleus to activate nuclear receptors and regulate gene expression. In tumor cells, aberrant lipid metabolism generates reactive oxygen species (ROS) and lipid intermediates. Enhanced β-oxidation contributes to ROS accumulation and oxidative stress. FABP4 alleviates this stress by promoting free fatty acid (FFA) storage in lipid droplets, thereby reducing lipid peroxidation. Furthermore, ROS can activate the HIF-1α and NF-κB pathways, promoting the transcription of pro-angiogenic factors like VEGF and PDGF. Studies in uterine leiomyoma indicate that adipocytes, via FABP4-mediated fatty acid transfer and the secretion of factors such as IL-1β and TNF-α, synergistically activate the NF-κB pathway in tumor cells, promoting inflammation and angiogenesis
